Caption: aPathway A, which predominates when nitrite is in excess over H2S, represents a classical oxygen atom transfer; nitrite coordination to ferric heme leads to HSOH and [Fe2+(NO)] ↔ [Fe3+(NO−)], which releases HNO slowly. Pathway B predominates when H2S is in excess over nitrite; reduction of ferric heme by H2S is followed by nitrite reduction to [Fe3+(NO)] ↔ [Fe2+(NO+)] species, which is scavenged by HS− giving HSNO. Either free or coordinated HSNO causes transnitrosation of protein thiols or, in the reaction with H2S, generates HNO.
Paper: Chemical Biology of H2S Signaling through Persulfidation. Milos R. Filipovic, et al. Chem Rev. 2018 Feb 14;118(3):1253-1337. PMC6029264, F56
Pathway figure: Chemical Biology of H2S Signaling through Persulfidation
